SPINOCEREBELLAR ATAXIA, AUTOSOMAL RECESSIVE 5
Organism: Homo sapiens
Source: DisGeNet, disease

Members (2):
WDR73, ZNF592